profenamine
organism not stated, Comparative Toxicogenomics Database, MeSH C084820

Profenamine results in decreased activity of protein:
- BCHE (PMID 27238725)

Profenamine results in decreased expression of protein:
- BCHE (PMID 12003252)
